# SPATC1
Organism: Homo sapiens
Identifier: Q76KD6
Protein name: Speriolin

Regulation collected from pathway and interaction resources:
Binding partners, no direction known: CDC20 [HPRD, Lit-BM-17; PMID 15280373]

Intercellular roles and location: intracellular